Curated chemical-gene interactions, Comparative Toxicogenomics Database
Organism: Abramis brama

Interactions in context:
- the compound inhibits the reaction [Dichlorvos results in decreased activity of ACHE protein] (PMID 1363306)

Compound: Trimedoxime (MeSH D014289)
